MNXR137357: Enoyl reductase TSC13

Reaction: C20-CoA + NADP(+) = trans-2-C20-CoA + NADPH
Not balanced or not checked.
Compounds:
- C20-CoA (MNXM10849; seedM:cpd16795)
- NADP(+) (MNXM5; chebi:58349), C21H25N7O17P3, charge -3, SMILES NC(=O)C1=CC=C[N+]([C@@H]2O[C@H](COP(=O)([O-])OP(=O)([O-])OC[C@H]3O[C@@H](N4C=NC5=C4N=CN=C5N)[C@H](OP(=O)([O-])[O-])[C@@H]3O)[C@@H](O)[C@H]2O)=C1
- trans-2-C20-CoA (MNXM13075; seedM:cpd16838)
- NADPH (MNXM738702; chebi:57783), C21H26N7O17P3, charge -4, SMILES NC(=O)C1=CN([C@@H]2O[C@H](COP(=O)([O-])OP(=O)([O-])OC[C@H]3O[C@@H](N4C=NC5=C4N=CN=C5N)[C@H](OP(=O)([O-])[O-])[C@@H]3O)[C@@H](O)[C@H]2O)C=CC1

The same reaction in each source database:
- ModelSEED rxn13102 (Enoyl reductase TSC13; TSC13_4): NADPH + H+ + trans-2-C20-CoA = NADP + C20-CoA
